MNXR95107: 6-thioxanthine 5'-monophosphate:L-glutamine amido-ligase

Reaction: diphosphate + 2 H(+) + 6-Thioguanosine monophosphate + AMP + L-glutamate = L-glutamine + ATP + 6-Thioxanthine 5'-monophosphate + H2O
Mass and charge balanced.
Compounds:
- diphosphate (MNXM11; chebi:33019), HO7P2, charge -3, SMILES [H]OP(=O)([O-])OP(=O)([O-])[O-]
- H(+) (MNXM1; mnx:PROTON), H, charge 1, SMILES [H+]
- 6-Thioguanosine monophosphate (MNXM5574; chebi:80613), C10H14N5O7PS, charge 0, SMILES NC1=NC(=S)C2=C(N1)N([C@@H]1O[C@H](COP(=O)(O)O)[C@@H](O)[C@H]1O)C=N2
- AMP (MNXM728294; chebi:456215), C10H12N5O7P, charge -2, SMILES NC1=NC=NC2=C1N=CN2[C@@H]1O[C@H](COP(=O)([O-])[O-])[C@@H](O)[C@H]1O
- L-glutamate (MNXM741173; chebi:29985), C5H8NO4, charge -1, SMILES [NH3+][C@@H](CCC(=O)[O-])C(=O)[O-]
- L-glutamine (MNXM37; chebi:58359), C5H10N2O3, charge 0, SMILES NC(=O)CC[C@H]([NH3+])C(=O)[O-]
- ATP (MNXM3; chebi:30616), C10H12N5O13P3, charge -4, SMILES NC1=NC=NC2=C1N=CN2[C@@H]1O[C@H](COP(=O)([O-])OP(=O)([O-])OP(=O)([O-])[O-])[C@@H](O)[C@H]1O
- 6-Thioxanthine 5'-monophosphate (MNXM6955; chebi:80612), C10H13N4O8PS, charge 0, SMILES O=C1NC(=S)C2=C(N1)N([C@@H]1O[C@H](COP(=O)(O)O)[C@@H](O)[C@H]1O)C=N2
- H2O (WATER; mnx:WATER), H2O, charge 0, SMILES [H]O[H]
EC numbers: 6.3.5.2 (GMP synthase (glutamine-hydrolyzing))

The same reaction in each source database:
- BiGG 6TXAN5MPAML (6-thioxanthine 5'-monophosphate:L-glutamine amido-ligase): AMP C10H12N5O7P + L-Glutamate + 2 H+ + Diphosphate + 6-Thioguanosine monophosphate = ATP C10H12N5O13P3 + L-Glutamine + H2O H2O + 6-Thioxanthine 5'-monophosphate
- KEGG R08244 (6-thioxanthine 5'-monophosphate:L-glutamine amido-ligase (AMP-forming)): 6-Thioxanthine 5'-monophosphate + ATP + L-Glutamine + H2O <=> 6-Thioguanosine monophosphate + AMP + Diphosphate + L-Glutamate
- ModelSEED rxn11772 (6-thioxanthine 5'-monophosphate:L-glutamine amido-ligase (AMP-forming); (AMP-forming); 6-thioxanthine 5'-monophosphate:L-glutamine amido-ligase; R08244): H2O + ATP + L-Glutamine + 6-Thioxanthine 5'-monophosphate = PPi + AMP + L-Glutamate + 3 H+ + 6-Thioguanosine monophosphate
